MetaCyc pathway: rhodoquinone-10 biosynthesis

1 reaction in ModelSEED biochemistry, ordered through shared intermediates.

1. rxn25515 | RXN-9354.c | H2O + NH3 + Ubidecarenone => CO2 + 7 H+ + rhodoquinone-10

Classes: Rhodoquinone Biosynthesis; Quinol and Quinone Biosynthesis; Cofactor, Prosthetic Group, Electron Carrier, and Vitamin Biosynthesis